Reaction: L-2-amino-8-hydroxydecanoate + NADP(+) = L-2-amino-8-oxodecanoate + H(+) + NADPH
Mass and charge balanced.
Compounds:
- L-2-amino-8-hydroxydecanoate (MNXM148304; metacycM:CPD-17972), C10H21NO3, charge 0, SMILES CC[C@@H](O)CCCCC[C@H]([NH3+])C(=O)[O-]
- NADP(+) (MNXM5; chebi:58349), C21H25N7O17P3, charge -3, SMILES NC(=O)C1=CC=C[N+]([C@@H]2O[C@H](COP(=O)([O-])OP(=O)([O-])OC[C@H]3O[C@@H](N4C=NC5=C4N=CN=C5N)[C@H](OP(=O)([O-])[O-])[C@@H]3O)[C@@H](O)[C@H]2O)=C1
- L-2-amino-8-oxodecanoate (MNXM148306; metacycM:CPD-17966), C10H19NO3, charge 0, SMILES CCC(=O)CCCCC[C@H]([NH3+])C(=O)[O-]
- H(+) (MNXM1; mnx:PROTON), H, charge 1, SMILES [H+]
- NADPH (MNXM738702; chebi:57783), C21H26N7O17P3, charge -4, SMILES NC(=O)C1=CN([C@@H]2O[C@H](COP(=O)([O-])OP(=O)([O-])OC[C@H]3O[C@@H](N4C=NC5=C4N=CN=C5N)[C@H](OP(=O)([O-])[O-])[C@@H]3O)[C@@H](O)[C@H]2O)C=CC1

The same reaction in each source database:
- MetaCyc: L-2-amino-8-hydroxydecanoate + NADP+ => L-2-amino-8-oxodecanoate + NADPH + H+
- ModelSEED: NADP + (2S)-2-Amino-8-hydroxydecanoic acid = NADPH + H+ + L-2-amino-8-oxodecanoate

Names: 2-amino-8-hydroxydecanoate dehydrogenase
EC numbers: 1.1.1
Source identifiers: MetaCyc RXN-16667, ModelSEED rxn44757
MetaNetX MNXR120280
